Organism: Escherichia coli O7:K1 (strain IAI39 / ExPEC)

Sub-pathway: sulfite from sulfate
Step 1 of 3: Sulfate adenylyltransferase subunit 2, gene cysD (ECIAI39_2941), UniProt B7NT96, EC 2.7.7.4
  sulfate + ATP + H(+) = adenosine 5'-phosphosulfate + diphosphate [RHEA:18133]
  Evidence for the pathway: by sequence model
Step 1 of 3: Sulfate adenylyltransferase subunit 1, gene cysN (ECIAI39_2940), UniProt B7NT95, EC 2.7.7.4
  sulfate + ATP + H(+) = adenosine 5'-phosphosulfate + diphosphate [RHEA:18133]
  Evidence for the pathway: by sequence model
Step 2 of 3: Adenylyl-sulfate kinase, gene cysC (ECIAI39_2939), UniProt B7NT94, EC 2.7.1.25
  adenosine 5'-phosphosulfate + ATP = 3'-phosphoadenylyl sulfate + ADP + H(+) [RHEA:24152]
  Function: Catalyzes the synthesis of activated sulfate.
  Evidence for the pathway: by sequence model
Step 3 of 3: Phosphoadenosine 5'-phosphosulfate reductase, gene cysH (ECIAI39_2944), UniProt B7NT99, EC 1.8.4.8
  [thioredoxin]-disulfide + sulfite + adenosine 3',5'-bisphosphate + 2 H(+) = [thioredoxin]-dithiol + 3'-phosphoadenylyl sulfate [RHEA:11724]
  Location: Cytoplasm
  Evidence for the pathway: by sequence model

Sub-pathway: hydrogen sulfide from sulfite (NADPH route)
Step 1 of 1: Sulfite reductase [NADPH] hemoprotein beta-component, gene cysI (ECIAI39_2945), UniProt B7NTA0, EC 1.8.1.2
  hydrogen sulfide + 3 NADP(+) + 3 H2O = sulfite + 3 NADPH + 4 H(+) [RHEA:13801]
  Cofactors: siroheme, [4Fe-4S] cluster
  Evidence for the pathway: by sequence model

Pathway: hydrogen sulfide biosynthesis (sulfur metabolism) in Escherichia coli O7:K1 (strain IAI39 / ExPEC).
